tripartite motif-containing protein 36
KEGG ortholog K12013
Symbol: TRIM36
EC: 2.3.2.27

Diseases
- Anencephaly (H02120)

Functional classification
- KEGG Orthology (KO) > Brite Hierarchies > Protein families: genetic information processing > Membrane trafficking
- KEGG Orthology (KO) > Brite Hierarchies > Protein families: genetic information processing > Ubiquitin system
- Enzymes > 2. Transferases > 2.3  Acyltransferases > 2.3.2  Aminoacyltransferases > 2.3.2.27  RING-type E3 ubiquitin transferase
- Membrane trafficking > Exocytosis > Calcium ion-dependent exocytosis > Acrosomal exocytosis proteins
- Ubiquitin system > Ubiquitin ligases (E3) > Single Ring-finger type E3 > TRIM/RBCC proteins

Genes in model organisms
- Homo sapiens (human): TRIM36
- Mus musculus (house mouse): Trim36
- Rattus norvegicus (rat): Trim36
- Danio rerio (zebrafish): trim36

References
- Miyajima N et al. TRIM36 interacts with the kinetochore protein CENP-H and delays cell cycle progression. Biochem Biophys Res Commun 381:383-7 (2009) doi:10.1016/j.bbrc.2009.02.059
